chlorophyllide-a:NADP+ 7,8-oxidoreductase
KEGG reaction R06286

Equation
Divinyl chlorophyllide a + NADP+ <=> Divinylprotochlorophyllide + NADPH + H+

Compounds
* NADPH (C00005, C21H30N7O17P3)
* NADP+ (C00006, C21H29N7O17P3)
* H+ (C00080, H)
* Divinylprotochlorophyllide (C11831, C35H30MgN4O5)
* Divinyl chlorophyllide a (C11832, C35H32MgN4O5)

Substrate-product pairs
* NADPH / NADP+ (RC00001)
* Divinylprotochlorophyllide / Divinyl chlorophyllide a (RC01008)

Pathways
* Porphyrin metabolism (map00860)
* Biosynthesis of secondary metabolites (map01110)

Enzymes
* protochlorophyllide reductase (EC 1.3.1.33)

Orthologs
* protochlorophyllide reductase (por, K00218): Arabidopsis POR_C, PORB, PORA
